Summary of the main mentioned markers of the autophagy-lysosomal pathway (ALP)
Autophagic- and Lysosomal-Related Biomarkers for Parkinson’s Disease: Lights and Shadows. Helena Xicoy, et al. Cells. 2019 Nov;8(11):1317. PMC6912814, Figure 1

Summary of the main mentioned markers of the autophagy-lysosomal pathway (ALP). The correct function of the ALP is essential for maintaining cellular homeostasis. In cases of genetic or sporadic Parkinson’s disease (PD), the impairment of this biological process leads to the accumulation of undegraded cellular components, such as protein aggregates, and dysfunctional organelles, such as mitocondria. Red-colored proteins are genetically linked to PD. a-SYN (alpha-synuclein), Autophagy proteins (ATG), Cation-transporting ATPase 13A2 (ATP13A2), E3 ubiquitin-protein ligase parkin (PRKN), Ubiquitin (Ub), Glucosylceramide (GlcCer) and Glucosylsphingosine (GlcSph), Heat-shock cognate protein of 70 kilodalton (HSC70), LC3-phosphatidylethanolamine conjugate (LC3-II), Leucine-rich repeat kinase 2 (LRRK2), Lysosomal hydrolase glucocerebrosidase (GCase), Lysosomal integral membrane protein-2 (LIMP-2), Lysosomal-associated membrane protein 1 (LAMP1), Lysosome-associated membrane protein 2 (LAMP2), Phosphatase and tensin homolog (PTEN)-induced kinase 1 (PINK1), Ubiquitin-binding protein p62 or Sequestosome 1 (p62), Unc-51-like kinase (ULK), Vacuolar sorting protein 34 (VPS34)

Candidate Homo sapiens genes, from OCR of the figure and alias matching: PRKN, PINK1, LRRK2, LAMP1, LAMP2, ATP13A2
